Abcg2 mouse PMID:20538997
Organism: Mus musculus
Type: Gene Ontology causal activity model
Gene products: Abcg2

Activities in causal order:
1. activity of Abcg2 [direct assay: PMID 20538997]
   is causally upstream of or within export across plasma membrane [direct assay: PMID 20538997]

2. activity of Abcg2 [mutant phenotype: PMID 20538997]
   is causally upstream of or within step 3 (response to oxidative stress) [mutant phenotype: PMID 20538997]

3. response to oxidative stress
   occurs in: corneal epithelial cell [PMID 20538997]
   mitoxantrone

4. activity of Abcg2 [mutant phenotype: PMID 20538997]
   is causally upstream of or within step 5 (response to xenobiotic stimulus) [mutant phenotype: PMID 20538997]

5. response to xenobiotic stimulus
   occurs in: corneal epithelial cell [PMID 20538997]
   mitoxantrone

6. activity of Abcg2 [mutant phenotype: PMID 20538997]
   is causally upstream of or within step 7 (cell death) [mutant phenotype: PMID 20538997]

7. cell death
   occurs in: epithelial cell [PMID 20538997]

8. activity of Abcg2 [mutant phenotype: PMID 20538997]
   is causally upstream of or within step 9 (response to hypoxia) [mutant phenotype: PMID 20538997]

9. response to hypoxia
   occurs in: corneal epithelial cell [PMID 20538997]

10. activity of Abcg2 [mutant phenotype: PMID 20538997]
   is causally upstream of or within step 11 (reactive oxygen species biosynthetic process) [mutant phenotype: PMID 20538997]

11. reactive oxygen species biosynthetic process
   occurs in: epithelial cell [PMID 20538997]

12. activity of Abcg2 [direct assay: PMID 20538997]
   is causally upstream of or within step 13 (cellular homeostasis) [mutant phenotype: PMID 20538997]

13. cellular homeostasis
   occurs in: epithelial cell [PMID 20538997]